Caption: Simplified pathway maps of glycolysis (a) and the TCA cycle (b) with mRNA changes shown. Un-boxed inputs are the gene names. Genes that are over-expressed (FC>2) in the TRACK TG+ kidneys are indicated by ↑, while genes that are under-expressed (FC<0.9) in the TRACK TG+ kidneys are indicated by ↓. Since the under-expressed genes are potentially under-estimated in the RNAseq results, the fold change threshold for under-expressed genes is set at <0.90. * Both isocitrate dehydrogenase (IDH) and succinate dehydrogenase (SDH) complexes contain more than 2 transcripts that are significantly decreased in TRACK TG+ kidneys. The fold change and q-value shown are the least significant ones in these two complexes.
Paper: Genome-wide Profiling of TRACK Kidneys Shows Similarity to the Human ccRCC Transcriptome. Leiping Fu, et al. Mol Cancer Res. ;13(5):870-878. PMC4433424, F2
Pathway figure: Genome-wide Profiling of TRACK Kidneys Shows Similarity to the Human ccRCC Transcriptome
